Ferrichrome
KEGG compound C06228

Properties
- Formula: C27H42FeN9O12
- Exact mass: 740.2302
- Mol weight: 740.52

Cross-references
- PubChem: 8471
- ChEBI: 5019
- PDB-CCD: FCE[PDBj]
